MNXR170984: (phenol)carboxyphthiodiolenone synthase

Reaction: docosanoyl-[(phenol)carboxyphthiodiolenone synthase] + 3 malonyl-CoA + 2 (S)-methylmalonyl-CoA + 5 NADPH = C34-carboxyphthiodiolenone-[(phenol)carboxyphthiodiolenone synthase] + 5 CO2 + 5 NADP(+) + 5 CoA + 2 H2O
Not balanced or not checked.
EC numbers: 2.3.1.292 ((phenol)carboxyphthiodiolenone synthase)

The same reaction in each source database:
- Rhea 57752: docosanoyl-[(phenol)carboxyphthiodiolenone synthase] + 2 (S)-methylmalonyl-CoA + 3 malonyl-CoA + 5 NADPH + 10 H(+) = C34-carboxyphthiodiolenone-[(phenol)carboxyphthiodiolenone synthase] + 5 CO2 + 5 NADP(+) + 5 CoA + 2 H2O
